RHEA:53316: N-acetyl-alpha-D-glucosaminyl-diphospho-ditrans,octacis-undecaprenol 3-alpha-mannosyltransferase

Enzyme classification: EC 2.4.1.348, N-acetyl-alpha-D-glucosaminyl-diphospho-ditrans,octacis-undecaprenol 3-alpha-mannosyltransferase
Equation: N-acetyl-alpha-D-glucosaminyl-di-trans,octa-cis-undecaprenyl diphosphate + GDP-alpha-D-mannose = alpha-D-mannosyl-(1->3)-N-acetyl-alpha-D-glucosaminyl-di-trans,octa-cis-undecaprenyl diphosphate + GDP + H(+)
Left side:
- N-acetyl-alpha-D-glucosaminyl-di-trans,octa-cis-undecaprenyl diphosphate [N-acetyl-α-D-glucosaminyl-1-diphospho-ditrans,polycis-undecaprenol(2−)]: CHEBI:62959; formula C63H103NO12P2, charge -2; SMILES CC(=O)N[C@H]1[C@@H](OP(=O)([O-])OP(=O)([O-])OC/C=C(/C)CC/C=C(/C)CC/C=C(/C)CC/C=C(/C)CC/C=C(/C)CC/C=C(/C)CC/C=C(/C)CC/C=C(/C)CC/C=C(\C)CC/C=C(\C)CCC=C(C)C)O[C@H](CO)[C@@H](O)[C@@H]1O
- GDP-alpha-D-mannose [GDP-α-D-mannose(2−)]: CHEBI:57527; formula C16H23N5O16P2, charge -2; SMILES Nc1nc2c(ncn2[C@@H]2O[C@H](COP(=O)([O-])OP(=O)([O-])O[C@H]3O[C@H](CO)[C@@H](O)[C@H](O)[C@@H]3O)[C@@H](O)[C@H]2O)c(=O)[nH]1
Right side:
- alpha-D-mannosyl-(1->3)-N-acetyl-alpha-D-glucosaminyl-di-trans,octa-cis-undecaprenyl diphosphate [α-D-mannosyl-(1→3)-N-acetyl-α-D-glucosaminyl-1-diphospho-ditrans,polycis-undecaprenol(2−)]: CHEBI:137168; formula C69H113NO17P2, charge -2; SMILES CC(=O)N[C@H]1[C@@H](OP(=O)([O-])OP(=O)([O-])OC/C=C(/C)CC/C=C(/C)CC/C=C(/C)CC/C=C(/C)CC/C=C(/C)CC/C=C(/C)CC/C=C(/C)CC/C=C(/C)CC/C=C(\C)CC/C=C(\C)CCC=C(C)C)O[C@H](CO)[C@@H](O)[C@@H]1O[C@H]1O[C@H](CO)[C@@H](O)[C@H](O)[C@@H]1O
- GDP [GDP(3−)]: CHEBI:58189; formula C10H12N5O11P2, charge -3; SMILES Nc1nc2c(ncn2[C@@H]2O[C@H](COP(=O)([O-])OP(=O)([O-])[O-])[C@@H](O)[C@H]2O)c(=O)[nH]1
- H(+) [hydron]: CHEBI:15378; formula H, charge 1; SMILES [H+]
Reaction SMILES (left to right): CC(=O)N[C@H]1[C@@H](OP(=O)([O-])OP(=O)([O-])OC/C=C(/C)CC/C=C(/C)CC/C=C(/C)CC/C=C(/C)CC/C=C(/C)CC/C=C(/C)CC/C=C(/C)CC/C=C(/C)CC/C=C(\C)CC/C=C(\C)CCC=C(C)C)O[C@H](CO)[C@@H](O)[C@@H]1O.NC1=NC2=C(N=CN2[C@@H]2O[C@H](COP(=O)([O-])OP(=O)([O-])O[C@H]3O[C@H](CO)[C@@H](O)[C@H](O)[C@@H]3O)[C@@H](O)[C@H]2O)C(=O)N1>>CC(=O)N[C@H]1[C@@H](OP(=O)([O-])OP(=O)([O-])OC/C=C(/C)CC/C=C(/C)CC/C=C(/C)CC/C=C(/C)CC/C=C(/C)CC/C=C(/C)CC/C=C(/C)CC/C=C(/C)CC/C=C(\C)CC/C=C(\C)CCC=C(C)C)O[C@H](CO)[C@@H](O)[C@@H]1O[C@H]1O[C@H](CO)[C@@H](O)[C@H](O)[C@@H]1O.NC1=NC2=C(N=CN2[C@@H]2O[C@H](COP(=O)([O-])OP(=O)([O-])[O-])[C@@H](O)[C@H]2O)C(=O)N1.[H+]
Status: approved, chemically balanced.
Cross-references: MetaCyc RXN-18771; KEGG R11937

Enzymes curated in Swiss-Prot (2 proteins, 2 organisms):
- Escherichia coli: wbdC, O-antigen chain mannosyltransferase C (Q47595; physiological direction left-to-right; experimental; PMID:22875852, PMID:22989876)
- Pseudomonas aeruginosa (strain ATCC 15692 / DSM 22644 / CIP 104116 / JCM 14847 / LMG 12228 / 1C / PRS 101 / PAO1): wbpZ, D-rhamnosyltransferase WbpZ (Q9HTC0; experimental; PMID:25845842)

Literature: PMID:25845842, PMID:22989876
